MNXR120320: reaction in the MetaNetX namespace

Reaction: a triketide-[acp] + oxaloacetate + NH4(+) = Fusaric acid + a soluble [acyl-carrier protein] + 3 H2O
Not balanced or not checked.

The same reaction in each source database:
- MetaCyc RXN-16718: a triketide-[acp] + oxaloacetate + ammonium => fusarate + 3 H2O + a soluble [acyl-carrier protein]
